EC 2.5.1.54: 3-deoxy-7-phosphoheptulonate synthase

Other names: 2-dehydro-3-deoxy-phosphoheptonate aldolase; 2-keto-3-deoxy-D-arabino-heptonic acid 7-phosphate synthetase; 3-deoxy-D-arabino-2-heptulosonic acid 7-phosphate synthetase; 3-deoxy-D-arabino-heptolosonate-7-phosphate synthetase; 3-deoxy-D-arabino-heptulosonate 7-phosphate synthetase; 7-phospho-2-dehydro-3-deoxy-D-arabino-heptonate D-erythrose-4-phosphate lyase (pyruvate-phosphorylating); 7-phospho-2-keto-3-deoxy-D-arabino-heptonate D-erythrose-4-phosphate lyase (pyruvate-phosphorylating); DAH7-P synthase; DAHP synthase; deoxy-D-arabino-heptulosonate-7-phosphate synthetase; D-erythrose-4-phosphate-lyase; D-erythrose-4-phosphate-lyase (pyruvate-phosphorylating); DHAP synthase; DS-Co; DS-Mn; KDPH synthase; KDPH synthetase; phospho-2-dehydro-3-deoxyheptonate aldolase; phospho-2-keto-3-deoxyheptanoate aldolase; phospho-2-keto-3-deoxyheptonate aldolase; phospho-2-keto-3-deoxyheptonic aldolase; phospho-2-oxo-3-deoxyheptonate aldolase
Class: Transferases (EC 2.-.-.-) > Transferring alkyl or aryl groups, other than methyl groups (EC 2.5.-.-) > Transferring alkyl or aryl groups, other than methyl groups (EC 2.5.1.-)
Reaction catalysed:
- D-erythrose 4-phosphate + phosphoenolpyruvate + H2O = 7-phospho-2-dehydro-3-deoxy-D-arabino-heptonate + phosphate
Rhea reactions: D-erythrose 4-phosphate + phosphoenolpyruvate + H2O = 7-phospho-2-dehydro-3-deoxy-D-arabino-heptonate + phosphate (RHEA:14717)
Comments:
- Formerly EC 4.1.2.15.
Cofactors recorded on its proteins: Mn(2+) (4), a divalent metal cation (2), Co(2+) (2), Cd(2+) (2)
Pathways recorded on its proteins:
- Metabolic intermediate biosynthesis; chorismate biosynthesis; chorismate from D-erythrose 4-phosphate and phosphoenolpyruvate (45)
- Antibiotic biosynthesis; phenazine biosynthesis (2)
- Mycotoxin biosynthesis (1)
- Metabolic intermediate biosynthesis; prephenate biosynthesis; prephenate from chorismate (1)

Swiss-Prot proteins (48 in 34 organisms):
- Alternaria alternata (Alternaria rot fungus) (Torula alternata): AMT16 (C9K7C8)
- Amycolatopsis methanolica: aroA (Q44093)
- Arabidopsis thaliana (Mouse-ear cress): DHS1 (P29976), DHS2 (Q00218)
- Bacillus subtilis (strain 168): aroA (P39912)
- Buchnera aphidicola subsp. Acyrthosiphon pisum (strain APS) (Acyrthosiphon pisum symbiotic bacterium): aroH (P57224)
- Buchnera aphidicola subsp. Baizongia pistaciae (strain Bp): aroH (Q89AW0)
- Buchnera aphidicola subsp. Schizaphis graminum (strain Sg): aroH (P46245)
- Candida albicans (strain SC5314 / ATCC MYA-2876) (Yeast): ARO3 (P34725), ARO4 (P79023)
- Catharanthus roseus (Madagascar periwinkle) (Vinca rosea): DHS1 (A0MH68)
- Corynebacterium glutamicum (strain ATCC 13032 / DSM 20300 / JCM 1318 / BCRC 11384 / CCUG 27702 / LMG 3730 / NBRC 12168 / NCIMB 10025 / NRRL B-2784 / 534): aroG (P35170)
- Enterobacter agglomerans (Erwinia herbicola) (Pantoea agglomerans): aroF (Q02285), aroH (O54459)
- Escherichia coli (strain K12): aroF (P00888), aroG (P0AB91), aroH (P00887)
- Escherichia coli O157:H7: aroG (P0AB92), aroH (Q8X5W4)
- Escherichia coli O6:H1 (strain CFT073 / ATCC 700928 / UPEC): aroH (Q8FH32)
- Haemophilus influenzae (strain ATCC 51907 / DSM 11121 / KW20 / Rd): aroG (P44303)
- Mycobacterium tuberculosis (strain ATCC 25618 / H37Rv): aroG (O53512)
- Mycolicibacterium smegmatis (strain ATCC 700084 / mc(2)155) (Mycobacterium smegmatis): aroG (A0R033)
- Neurospora crassa (strain ATCC 24698 / 74-OR23-1A / CBS 708.71 / DSM 1257 / FGSC 987): aro-8 (P80576)
- Nicotiana tabacum (Common tobacco): DHAPS-1 (P27608)
- Oryza sativa subsp. japonica (Rice): DAHPS1 (Q75LR2), DAHPS2 (Q75W16)
- Petunia hybrida (Petunia): DAHP1 (A0A067XH53), DAHP2 (A0A067XGX8)
- Pseudomonas chlororaphis (Pseudomonas aureofaciens): phzC (Q51517)
- Pseudomonas fluorescens: phzC (Q51789)
- Saccharomyces cerevisiae (strain ATCC 204508 / S288c) (Baker's yeast): ARO3 (P14843), ARO4 (P32449)
- Salmonella typhi: aroF (P0A1B6), aroH (Q8Z6I9)
- Salmonella typhimurium (strain LT2 / SGSC1412 / ATCC 700720): aroF (P0A1B5), aroH (Q8ZPS4)
- Schizosaccharomyces pombe (strain 972 / ATCC 24843) (Fission yeast): SPAC24H6.10c (Q09755), aro4 (Q9UT09)
- Shigella flexneri: aroH (P59736)
- Solanum lycopersicum (Tomato) (Lycopersicon esculentum): P37215, P37216
- Solanum tuberosum (Potato): SHKA (P21357), SHKB (P37822)
- Streptomyces coelicolor (strain ATCC BAA-471 / A3(2) / M145): aroH (P80574)
- Streptomyces lividans: P55911
- Streptomyces rimosus: aroH (P80575)
- Thermotoga maritima (strain ATCC 43589 / DSM 3109 / JCM 10099 / NBRC 100826 / MSB8): aroF (Q9WYH8)
